Organism: Drosophila melanogaster

Ligands in cell-cell communication lists:
1. Akh (Adipokinetic hormone): listed by FlyPhoneDB, FlyPhoneDB2; other; high rank; annotation
2. CCAP (Cardioactive peptide): listed by FlyPhoneDB, FlyPhoneDB2; other; high rank; annotation
3. Crz (Pro-corazonin): listed by FlyPhoneDB, FlyPhoneDB2; other; high rank; annotation

Receptor: AkhR